Compound: Clematichinenoside A
KEGG compound C17804

Properties
Formula: C52H84O20
Exact mass: 1028.5556
Mol weight: 1029.21

Classification
Glycosides > O-glycosides > Saponins > Triterpenoid

Cross-references
PubChem: 163311826
ChEBI: 138834
